# IKB(epsilon)-RELA-cREL complex

Organism: Homo sapiens

## Subunits
NF-kappa-B inhibitor epsilon (NFKBIE, UniProt O00221). Inhibits NF-kappa-B by complexing with and trapping it in the cytoplasm. Inhibits DNA-binding of NF-kappa-B p50-p65 and p50-c-Rel complexes.
Proto-oncogene c-Rel (REL, UniProt Q04864). Proto-oncogene that may play a role in differentiation and lymphopoiesis. NF-kappa-B is a pleiotropic transcription factor which is present in almost all cell types and is involved in many biological processed such as inflammation, immunity, differentiation, cell growth, tumorigenesis and apoptosis. NF-kappa-B is a homo- or heterodimeric complex formed by the Rel-like domain-containing proteins RELA/p65, RELB, NFKB1/p105, NFKB1/p50, REL and NFKB2/p52. The dimers bind at kappa-B sites in the DNA of their target genes and the individual dimers have distinct preferences for different kappa-B sites that they can bind with distinguishable affinity and specificity. Different dimer combinations act as transcriptional activators or repressors, respectively. NF-kappa-B is controlled by various mechanisms of post-translational modification and subcellular compartmentalization as well as by interactions with other cofactors or corepressors. NF-kappa-B complexes are held in the cytoplasm in an inactive state complexed with members of the NF-kappa-B inhibitor (I-kappa-B) family. In a conventional activation pathway, I-kappa-B is phosphorylated by I-kappa-B kinases (IKKs) in response to different activators, subsequently degraded thus liberating the active NF-kappa-B complex which translocates to the nucleus. The NF-kappa-B heterodimer RELA/p65-c-Rel is a transcriptional activator.
Transcription factor p65 (RELA, UniProt Q04206). NF-kappa-B is a pleiotropic transcription factor present in almost all cell types and is the endpoint of a series of signal transduction events that are initiated by a vast array of stimuli related to many biological processes such as inflammation, immunity, differentiation, cell growth, tumorigenesis and apoptosis. NF-kappa-B is a homo- or heterodimeric complex formed by the Rel-like domain-containing proteins RELA/p65, RELB, NFKB1/p105, NFKB1/p50, REL and NFKB2/p52 and the heterodimeric p65-p50 complex appears to be most abundant one. The dimers bind at kappa-B sites in the DNA of their target genes and the individual dimers have distinct preferences for different kappa-B sites that they can bind with distinguishable affinity and specificity. Different dimer combinations act as transcriptional activators or repressors, respectively. NF-kappa-B is controlled by various mechanisms of post-translational modification and subcellular compartmentalization as well as by interactions with other cofactors or corepressors. NF-kappa-B complexes are held in the cytoplasm in an inactive state complexed with members of the NF-kappa-B inhibitor (I-kappa-B) family. In a conventional activation pathway, I-kappa-B is phosphorylated by I-kappa-B kinases (IKKs) in response to different activators, subsequently degraded thus liberating the active NF-kappa-B complex which translocates to the nucleus. NF-kappa-B heterodimeric p65-p50 and p65-c-Rel complexes are transcriptional activators. The NF-kappa-B p65-p65 complex appears to be involved in invasin-mediated activation of IL-8 expression. The inhibitory effect of I-kappa-B upon NF-kappa-B the cytoplasm is exerted primarily through the interaction with p65. p65 shows a weak DNA-binding site which could contribute directly to DNA binding in the NF-kappa-B complex. Associates with chromatin at the NF-kappa-B promoter region via association with DDX1. Essential for cytokine gene expression in T-cells (PubMed:15790681).